plipastatin biosynthetic gene cluster from Bacillus subtilis subsp. subtilis (MIBiG BGC0000407)

Organism: Bacillus subtilis subsp. subtilis (NCBI taxon 135461)
Biosynthetic class: NRPS, Type I
Locus: JQ073773.1
Annotation: completeness unknown, quality questionable.

Compounds
- plipastatin: C72H110N12O20, 1462.7959 Da; SMILES CCCCCCCCCCCCCC(CC(=O)NC(CCC(=O)O)C(=O)NC(CCCN)C(=O)NC1CC2=CC=C(C=C2)OC(=O)C(NC(=O)C(NC(=O)C(NC(=O)C3CCCN3C(=O)C(NC(=O)C(NC(=O)C(NC1=O)C(C)O)CCC(=O)O)C)CCC(=O)N)CC4=CC=C(C=C4)O)C(C)CC)O; bioactivity: antifungal, surfactant; database ids pubchem:5491283

Genes, in cluster order
- yoeA (AEW31016.1): putative efflux transporter. predicted role: transport
- yoeX (AEW31017.1): putative epimerase
- dacC (AEW31018.1): penicillin-binding protein
- ppsA (AEW31019.1): plipastatin synthetase. predicted role: biosynthetic; domain order Condensation_Starter - AMP-binding - PCP - Condensation_LCL - AMP-binding - PCP - Epimerization - TIGR01720
- ppsB (AEW31020.1): plipastatin synthetase. predicted role: biosynthetic; domain order NRPS-COM_Nterm - Condensation_DCL - AMP-binding - PCP - Condensation_LCL - AMP-binding - PCP - Epimerization - TIGR01720
- ppsC (AEW31021.1): plipastatin synthetase. predicted role: biosynthetic; domain order NRPS-COM_Nterm - Condensation_DCL - AMP-binding - PCP - Condensation_LCL - AMP-binding - PCP - Epimerization - TIGR01720
- ppsD (AEW31022.1): plipastatin synthetase. predicted role: biosynthetic; domain order NRPS-COM_Nterm - Condensation_DCL - AMP-binding - PCP - Condensation_LCL - AMP-binding - PCP - Condensation_LCL - AMP-binding - PCP - Epimerization - TIGR01720
- ppsE (AEW31015.1): plipastatin synthetase. predicted role: biosynthetic; domain order NRPS-COM_Nterm - Condensation_DCL - AMP-binding - PCP - Thioesterase
- yngL (AEW31023.1): integral inner membrane protein
- yngK (AEW31024.1): hypothetical protein
- yngJ (AEW31025.1): acyl-CoA dehydrogenase. predicted role: biosynthetic, additional; domains Acyl-CoA_dh_N, Acyl-CoA_dh_M, Acyl-CoA_dh_1
- yngI (AEW31026.1): short-chain acyl-CoA synthetase. predicted role: biosynthetic, additional; domain order AMP-binding
- yngH (AEW31027.1): acetyl-CoA carboxylase biotin carboxylase subunit. predicted role: biosynthetic, additional; domains Dala_Dala_lig_C, ATP-grasp

References: PMID 22614917